Curated chemical-gene interactions, Comparative Toxicogenomics Database
Organism: Salmo salar

Effects on cell and tissue processes:
- [Dichlorodiphenyl Dichloroethylene affects regulation of nucleotide metabolic process] which results in decreased abundance of the compound, in Hepatocytes, Cells, Cultured (PMID 29148584)

Compound: allantoic acid (MeSH C024081)
